DPM2 deficiency
KEGG variant 8818v1, Homo sapiens
Type: Loss of function
Gene: DPM2  dolichol phosphate-mannose biosynthesis regulatory protein isoform 1

[Variations]
  mutations; OmimVar: 603564

[Networks]
  N-Glycan biosynthesis (nt06015)

[Diseases]
  Congenital disorders of glycosylation type I (H00118)

[References]
  Barone R et al. DPM2-CDG: a muscular dystrophy-dystroglycanopathy syndrome with severe epilepsy. Ann Neurol 72:550-8 (2012) PMID:23109149
